Reaction: alpha-D-glucose + D-glucose = isomaltose + H2O
Mass and charge balanced.
Compounds:
- alpha-D-glucose (MNXM1105027; chebi:17925), C6H12O6, charge 0, SMILES OC[C@H]1O[C@H](O)[C@H](O)[C@@H](O)[C@@H]1O
- D-glucose (MNXM1364061; chebi:4167), C6H12O6, charge 0, SMILES OC[C@H]1OC(O)[C@H](O)[C@@H](O)[C@@H]1O
- isomaltose (MNXM1107787; chebi:28189), C12H22O11, charge 0, SMILES OC[C@H]1O[C@H](OC[C@H]2OC(O)[C@H](O)[C@@H](O)[C@@H]2O)[C@H](O)[C@@H](O)[C@@H]1O
- H2O (WATER; mnx:WATER), H2O, charge 0, SMILES [H]O[H]

The same reaction in each source database:
- KEGG: Isomaltose + H2O <=> alpha-D-Glucose + D-Glucose
- MetaCyc: isomaltose + H2O => alpha-D-glucopyranose + D-glucopyranose
- Rhea: isomaltose + H2O = alpha-D-glucose + D-glucose
- ModelSEED: H2O + Brachiose = D-Glucose + alpha-D-Glucose

Names: isomaltose 6-alpha-D-glucanohydrolase; Isomaltose 6-alpha-D-glucanohydrolase; oligo-1,6-glucosidase
EC numbers: 3.2.1.10 (oligo-1,6-glucosidase)
Source identifiers: KEGG R01718, KEGG R06080, MetaCyc 3.2.1.10-RXN, Rhea 68864, ModelSEED rxn39310
MetaNetX MNXR107140
